# Pitt-Rogers-Danks Syndrome
Organism: Homo sapiens
Source: DisGeNet, disease

Members (6):
1. CPLX1, CTBP1, FGFRL1, LETM1, MSX1, NSD2